Chchd7 (MGI:MGI:1913683)
GO-CAM causal activity model. Organism: Mus musculus.

Annotated activities:
- Chchd7 has no recorded molecular function [GO_REF:0000015]
- Chchd7 has no recorded biological process [GO_REF:0000015]
Other statements:
- Chchd7 (located in mitochondrion) [PMID 18614015]